Putrescine biosynthesis via L-ornithine pathway in Nicotiana glutinosa (Tobacco)

Class: Amine and polyamine biosynthesis

Sub-pathway: putrescine from L-ornithine
Step 1 of 1: Ornithine decarboxylase, chloroplastic, gene ODC, UniProt Q9FPK5, EC 4.1.1.17, 4.1.1.18
  L-lysine + H(+) = cadaverine + CO2 [RHEA:22352] PMID:11736657
  L-ornithine + H(+) = putrescine + CO2 [RHEA:22964] PMID:11736657
  Cofactors: pyridoxal 5'-phosphate
  Regulation: Repressed by alpha-difluoromethylornithine (DFMO), 5,5'-dithiobis-(2-nitrobenzoic acid) (DTNB) and salicylaldehyde.
  Location: Plastid, chloroplast
  Evidence for the pathway: experimental (PMID:11736657)
